A KEGG ortholog group

[Functional classification]
KEGG Orthology (KO) > Not Included in Pathway or Brite > Unclassified: metabolism > Enzymes with EC numbers
Enzymes > 4. Lyases > 4.2  Carbon-oxygen lyases > 4.2.3  Acting on phosphates > 4.2.3.92  this ortholog

The ortholog described above: (+)-gamma-cadinene synthase
KEGG ortholog K22059
Symbol: CDS
EC: 4.2.3.92

[References]
Iijima Y et al. The biochemical and molecular basis for the divergent patterns in the biosynthesis of terpenes and phenylpropenes in the peltate glands of three cultivars of basil. Plant Physiol 136:3724-36 (2004) doi:10.1104/pp.104.051318
